Curated chemical-gene interactions, Comparative Toxicogenomics Database
Organism: Homo sapiens

Effects on cell and tissue processes:
- the compound promotes the reaction [NAc-Sar-Gly-Val-(d-allo-Ile)-Thr-Nva-Ile-Arg-ProNEt results in increased apoptotic process], in Endothelial Cells (PMID 16166447)

Compound: 4-hydroxyperoxycyclophosphamide (MeSH C093853)
